POU3F2 (POU class 3 homeobox 2)
Signalling relations curated in SPIKE. Organism: Homo sapiens.

- Downstream: POU3F2 activates (+) GNRH1 by transcription regulation [Cheng 2005, PMID 15561800]
- Interacts with: PAX3 (Y2H) [PMID 11029584]; POU3F2 (Y2H) [PMID 11029584]; POU3F2 (Y2H) [PMID 11029584]; PQBP1 (IP) [PMID 16713569]; GTF2B [PMID 11029584]; PER3 [PMID 16311519]; TBP (Y2H) [PMID 11029584]